ISLR: innate immunity interactions
Curated in InnateDB. Organism: Homo sapiens.

- ZNF562 interacts with ISLR (physical association). anti tag coimmunoprecipitation, epithelial cell, embryonic kidney cell line, PMID 26186194